MNXR194553: reaction in the MetaNetX namespace

Reaction: kynurenate + L-aspartate + H2O = oxaloacetate + L-kynurenine
Mass and charge balanced.

The same reaction in each source database:
- Rhea 66084: L-kynurenine + oxaloacetate = kynurenate + L-aspartate + H2O
